A compound

Properties
  Formula: C9H10
  Exact mass: 118.0783
  Mol weight: 118.1757

Name of this compound: Vinyl toluene
KEGG compound C19549

Cross-references
  CAS: 25013-15-4
  PubChem: 124490221
  ChEBI: 82552
